Pathway: AMP biosynthesis via salvage pathway
Organism: Thermodesulfovibrio yellowstonii (strain ATCC 51303 / DSM 11347 / YP87)

Class: Purine metabolism

Sub-pathway: AMP from ADP
Step 1 of 1: Adenylate kinase, gene adk (THEYE_A1836), UniProt B5YHP1, EC 2.7.4.3
  AMP + ATP = 2 ADP [RHEA:12973]
  Location: Cytoplasm
  Function: Catalyzes the reversible transfer of the terminal phosphate group between ATP and AMP. Plays an important role in cellular energy homeostasis and in adenine nucleotide metabolism.
  Evidence for the pathway: by sequence model
